Gm25038 (MGI:MGI:5454815)
GO-CAM causal activity model. Organism: Mus musculus.

Annotated activities:
- Gm25038 acts causally upstream of or within response to bacterium [PMID 23012479]